OptFlux repository model iTO977: Riboflavin metabolism
Organism: Saccharomyces cerevisiae S288C
11 reactions and 8 genes.

1. GTP cyclohydrolase-2, EC 3.5.4.25
   GTP_C10H16N5O14P3 → 2,5-diamino-6-hydroxy-4-(5'-phosphoribosylamino)-pyrimidine_C9H16N5O8P + diphosphate_H4O7P2 + formate_CH2O2  (cytoplasm)
   Genes: RIB1 [YBL033C]

2. 5-amino-6-(5-phosphoribosylamino)uracil reductase, EC 3.5.4.26
   2,5-diamino-6-hydroxy-4-(5'-phosphoribosylamino)-pyrimidine_C9H16N5O8P → NH3_H3N + 5-amino-6-(5-phosphoribosylamino)uracil_C9H15N4O9P  (cytoplasm)
   Genes: RIB7 [YBR153W]

3. 5-amino-6-(5-phosphoribosylamino)uracil reductase, EC 1.1.1.193
   NADPH_C21H30N7O17P3 + 5-amino-6-(5-phosphoribosylamino)uracil_C9H15N4O9P → NADP(+)_C21H28N7O17P3 + 5-amino-6-(5'-phosphoribitylamino)uracil_C9H17N4O9P  (cytoplasm)
   Genes: RIB7 [YBR153W]

4. Pyrimidine phosphatase
   5-amino-6-(5'-phosphoribitylamino)uracil_C9H17N4O9P → phosphate_H3O4P + 4-(1-D-ribitylamino)-5-amino-2,6-dihydroxypyrimidine_C9H16N4O6  (cytoplasm)

5. Riboflavin synthase alpha chain, EC 2.5.1.9
   3,4-dihydroxy-2-butanone 4-phosphate_C4H9O6P + 4-(1-D-ribitylamino)-5-amino-2,6-dihydroxypyrimidine_C9H16N4O6 → phosphate_H3O4P + 6,7-dimethyl-8-(1-D-ribityl)lumazine_C13H18N4O6  (cytoplasm)
   Genes: RIB5 [YBR256C] and RIB4 [YOL143C]

6. Riboflavin kinase, EC 2.7.1.26
   riboflavin_C17H20N4O6 + ATP_C10H16N5O13P3 → ADP_C10H15N5O10P2 + FMN_C17H21N4O9P  (mitochondrion)
   Genes: FMN1 [YDR236C]

7. FAD synthetase, EC 2.7.7.2
   ATP_C10H16N5O13P3 + FMN_C17H21N4O9P → FAD_C27H33N9O15P2 + diphosphate_H4O7P2  (mitochondrion)

8. 3,4-dihydroxy-2-butanone-4-phosphate synthase
   D-ribulose 5-phosphate_C5H11O8P → formate_CH2O2 + 3,4-dihydroxy-2-butanone 4-phosphate_C4H9O6P  (cytoplasm)

9. Riboflavin kinase, EC 2.7.1.26
   riboflavin_C17H20N4O6 + ATP_C10H16N5O13P3 → FMN_C17H21N4O9P + ADP_C10H15N5O10P2  (cytoplasm)
   Genes: FMN1 [YDR236C]

10. FAD synthetase, EC 2.7.7.2
   FMN_C17H21N4O9P + ATP_C10H16N5O13P3 → diphosphate_H4O7P2 + FAD_C27H33N9O15P2  (cytoplasm)
   Genes: FAD1 [YDL045C]

11. Acid phosphatase PHO11, EC 3.1.3.2
   FMN_C17H21N4O9P → phosphate_H3O4P + riboflavin_C17H20N4O6  (cytoplasm)
   Genes: PHO11 [YAR071W] or PHO12 [YHR215W]